IL17RD: innate immunity interactions
Curated in InnateDB. Organism: Homo sapiens.

IL17RA interacts with IL17RD (physical association). anti tag coimmunoprecipitation, epithelial cell, embryonic kidney cell line, PMID 19079364; anti bait coimmunoprecipitation, epithelial cell, embryonic kidney cell line, PMID 19079364
IL17RB interacts with IL17RD (physical association). anti tag coimmunoprecipitation, epithelial cell, embryonic kidney cell line, PMID 19079364; anti bait coimmunoprecipitation, epithelial cell, embryonic kidney cell line, PMID 19079364
IL17RD interacts with Traf6 (physical association). anti tag coimmunoprecipitation, epithelial cell, embryonic kidney cell line, PMID 19079364
TRAF6 interacts with IL17RD (physical association). anti tag coimmunoprecipitation, epithelial cell, embryonic kidney cell line, PMID 19079364